A compound

Properties
* Formula: C2H4NO2R(C2H2NOR)n

Reactions
* ATP + this compound <=> ADP + Phosphoprotein (R00162, EC 2.7.11.1, 2.7.11.10)
* Phosphoprotein + H2O <=> this compound + Orthophosphate (R00164, EC 3.1.3.16)
* this compound <=> L-Alanyl-tRNA (R00165)
* this compound <=> L-Leucyl-tRNA (R00166)
* this compound <=> L-Valyl-tRNA(Val) (R00168)
* this compound <=> L-Glutamyl-tRNA(Glu) (R00169)
* this compound <=> L-Isoleucyl-tRNA(Ile) (R00170)
* this compound <=> Selenomethionyl-tRNA(Met) (R00172)
* Hexadecanoic acid + this compound <=> Palmitoyl-protein + H2O (R01705, EC 3.1.2.22)
* ADP-glucose + this compound <=> ADP + alpha-D-Glucosyl-protein (R02420, EC 2.4.1.113)
* L-Leucyl-tRNA + this compound <=> tRNA(Leu) + L-Leucyl-protein (R03813, EC 2.3.2.6)
* L-Arginyl-tRNA(Arg) + this compound <=> tRNA(Arg) + L-Arginyl-protein (R03862, EC 2.3.2.8)
* N6,N6,N6-Trimethyl-L-lysine + 2 this compound <=> Protein N6,N6,N6-trimethyl-L-lysine + 2 H2O (R04313, EC 3.4.-.-)

Pathways
* Selenocompound metabolism (map00450)
* Pathways of neurodegeneration - multiple diseases (map05022)

Networks
* Alzheimer disease (nt06460)
* Huntington disease (nt06461)
* Parkinson disease (nt06463)
* Amyotrophic lateral sclerosis (nt06464)
* Prion disease (nt06465)
* Pathways of neurodegeneration (nt06466)

This compound is Protein.
KEGG compound C00017

Comment
* Generic compound in reaction hierarchy

Cross-references
* PubChem: 3319
